Reaction: Glyceric acid 1,3-biphosphate + beta-L-2',3'-Dideoxy-3'-thiacytidine-diphosphate = beta-L-2',3'-Dideoxy-3'-thiacytidine-triphosphate + (2R)-3-phosphoglycerate
Not balanced or not checked.
Compounds:
- Glyceric acid 1,3-biphosphate (MNXM1364465; chebi:89363), C3H8O10P2, charge 0, SMILES O=C(OP(=O)(O)O)C(O)COP(=O)(O)O
- beta-L-2',3'-Dideoxy-3'-thiacytidine-diphosphate (MNXM164599; sabiorkM:21232)
- beta-L-2',3'-Dideoxy-3'-thiacytidine-triphosphate (MNXM167306; sabiorkM:21233)
- (2R)-3-phosphoglycerate (MNXM727604; chebi:58272), C3H4O7P, charge -3, SMILES O=C([O-])[C@H](O)COP(=O)([O-])[O-]

The same reaction in each source database:
- SABIO-RK: Glycerate 3-phosphate + beta-L-2',3'-Dideoxy-3'-thiacytidine-triphosphate = Glycerate 1,3-bisphosphate + beta-L-2',3'-Dideoxy-3'-thiacytidine-diphosphate

Names: phosphoglycerate kinase
EC numbers: 2.7.2.3 (phosphoglycerate kinase)
Source identifiers: SABIO-RK 7160
MetaNetX MNXR144448
